Peptidoglycan biosynthesis in Pseudomonas syringae pv. tomato (strain ATCC BAA-871 / DC3000)

Class: Cell wall biogenesis

Member: D-alanine--D-alanine ligase A, gene ddlA (PSPTO_4182), UniProt Q87XJ6, EC 6.3.2.4
  2 D-alanine + ATP = D-alanyl-D-alanine + ADP + phosphate + H(+) [RHEA:11224]
  Cofactors: Mg(2+), Mn(2+)
  Location: Cytoplasm
  Evidence for the pathway: by sequence model
Member: D-alanine--D-alanine ligase B, gene ddlB (PSPTO_4406), UniProt Q87WY7, EC 6.3.2.4
  2 D-alanine + ATP = D-alanyl-D-alanine + ADP + phosphate + H(+) [RHEA:11224]
  Cofactors: Mg(2+), Mn(2+)
  Location: Cytoplasm
  Evidence for the pathway: by sequence model
Member: Phospho-N-acetylmuramoyl-pentapeptide-transferase, gene mraY (PSPTO_4411), UniProt Q87WY2, EC 2.7.8.13
  UDP-N-acetyl-alpha-D-muramoyl-L-alanyl-gamma-D-glutamyl-meso-2,6-diaminopimeloyl-D-alanyl-D-alanine + di-trans,octa-cis-undecaprenyl phosphate = di-trans,octa-cis-undecaprenyl diphospho-N-acetyl-alpha-D-muramoyl-L-alanyl-D-glutamyl-meso-2,6-diaminopimeloyl-D-alanyl-D-alanine + UMP [RHEA:28386]
  Cofactors: Mg(2+)
  Location: Cell inner membrane; Multi-pass membrane protein
  Evidence for the pathway: by sequence model
Member: Biosynthetic peptidoglycan transglycosylase, gene mtgA (PSPTO_0431), UniProt Q88AF9, EC 2.4.99.28
  [GlcNAc-(1->4)-Mur2Ac(oyl-L-Ala-gamma-D-Glu-L-Lys-D-Ala-D-Ala)](n)-di-trans,octa-cis-undecaprenyl diphosphate + beta-D-GlcNAc-(1->4)-Mur2Ac(oyl-L-Ala-gamma-D-Glu-L-Lys-D-Ala-D-Ala)-di-trans,octa-cis-undecaprenyl diphosphate = [GlcNAc-(1->4)-Mur2Ac(oyl-L-Ala-gamma-D-Glu-L-Lys-D-Ala-D-Ala)](n+1)-di-trans,octa-cis-undecaprenyl diphosphate + di-trans,octa-cis-undecaprenyl diphosphate + H(+) [RHEA:23708]
  Location: Cell inner membrane; Single-pass membrane protein
  Evidence for the pathway: by sequence model
Member: UDP-N-acetylglucosamine 1-carboxyvinyltransferase, gene murA (PSPTO_4441), UniProt Q87WV2, EC 2.5.1.7
  phosphoenolpyruvate + UDP-N-acetyl-alpha-D-glucosamine = UDP-N-acetyl-3-O-(1-carboxyvinyl)-alpha-D-glucosamine + phosphate [RHEA:18681]
  Location: Cytoplasm
  Evidence for the pathway: by sequence model
Member: UDP-N-acetylenolpyruvoylglucosamine reductase, gene murB (PSPTO_3842), UniProt Q87YF8, EC 1.3.1.98
  UDP-N-acetyl-alpha-D-muramate + NADP(+) = UDP-N-acetyl-3-O-(1-carboxyvinyl)-alpha-D-glucosamine + NADPH + H(+) [RHEA:12248]
  Cofactors: FAD
  Location: Cytoplasm
  Function: Cell wall formation.
  Evidence for the pathway: by sequence model
Member: UDP-N-acetylmuramate--L-alanine ligase, gene murC (PSPTO_4407), UniProt Q87WY6, EC 6.3.2.8
  UDP-N-acetyl-alpha-D-muramate + L-alanine + ATP = UDP-N-acetyl-alpha-D-muramoyl-L-alanine + ADP + phosphate + H(+) [RHEA:23372]
  Location: Cytoplasm
  Function: Cell wall formation.
  Evidence for the pathway: by sequence model
Member: UDP-N-acetylmuramoylalanine--D-glutamate ligase, gene murD (PSPTO_4410), UniProt Q87WY3, EC 6.3.2.9
  UDP-N-acetyl-alpha-D-muramoyl-L-alanine + D-glutamate + ATP = UDP-N-acetyl-alpha-D-muramoyl-L-alanyl-D-glutamate + ADP + phosphate + H(+) [RHEA:16429]
  Location: Cytoplasm
  Evidence for the pathway: by sequence model
Member: UDP-N-acetylmuramoyl-L-alanyl-D-glutamate--2,6-diaminopimelate ligase, gene murE (PSPTO_4413), UniProt Q87WY0, EC 6.3.2.13
  UDP-N-acetyl-alpha-D-muramoyl-L-alanyl-D-glutamate + meso-2,6-diaminopimelate + ATP = UDP-N-acetyl-alpha-D-muramoyl-L-alanyl-gamma-D-glutamyl-meso-2,6-diaminopimelate + ADP + phosphate + H(+) [RHEA:23676]
  Cofactors: Mg(2+)
  Location: Cytoplasm
  Evidence for the pathway: by sequence model
Member: UDP-N-acetylglucosamine--N-acetylmuramyl-(pentapeptide) pyrophosphoryl-undecaprenol N-acetylglucosamine transferase, gene murG (PSPTO_4408), UniProt Q87WY5, EC 2.4.1.227
  di-trans,octa-cis-undecaprenyl diphospho-N-acetyl-alpha-D-muramoyl-L-alanyl-D-glutamyl-meso-2,6-diaminopimeloyl-D-alanyl-D-alanine + UDP-N-acetyl-alpha-D-glucosamine = di-trans,octa-cis-undecaprenyl diphospho-[N-acetyl-alpha-D-glucosaminyl-(1->4)]-N-acetyl-alpha-D-muramoyl-L-alanyl-D-glutamyl-meso-2,6-diaminopimeloyl-D-alanyl-D-alanine + UDP + H(+) [RHEA:31227]
  Location: Cell inner membrane; Peripheral membrane protein; Cytoplasmic side
  Function: Cell wall formation. Catalyzes the transfer of a GlcNAc subunit on undecaprenyl-pyrophosphoryl-MurNAc-pentapeptide (lipid intermediate I) to form undecaprenyl-pyrophosphoryl-MurNAc-(pentapeptide)GlcNAc (lipid intermediate II).
  Evidence for the pathway: by sequence model
Member: Glutamate racemase, gene murI (PSPTO_1112), UniProt Q888B8, EC 5.1.1.3
  L-glutamate = D-glutamate [RHEA:12813]
  Function: Provides the (R)-glutamate required for cell wall biosynthesis.
  Evidence for the pathway: by sequence model
